Pathway figure: Oxidative phosphorylation (OXPHOS) pathway within the mitochondrial inner membrane, highlighting the five multi-subunit enzyme complexes (I–V) responsible for ATP production
Paper: Mapping Disorders with Neurological Features Through Mitochondrial Impairment Pathways: Insights from Genetic Evidence. Anna Makridou, et al. Curr Issues Mol Biol. 2025 Jul;47(7). PMC12293710, F1
Candidate Homo sapiens genes, from OCR of the figure and alias matching: FXN, UQCRQ, SURF1, MT-ATP6, NDUFS1, SDHA, POLG, COX10, COQ2, COQ9, MT-ND6, MT-ND4, MT-ND1

Caption: Overview of the oxidative phosphorylation (OXPHOS) pathway within the mitochondrial inner membrane, highlighting the five multi-subunit enzyme complexes (I–V) responsible for ATP production. Electrons derived from NADH and FADH2 are transferred through complexes I–IV, generating a proton gradient that drives ATP synthesis at complex V (ATP synthase). Molecular oxygen (O2) serves as the terminal electron acceptor, forming water (H2O) at complex IV. Below each complex, nuclear and mitochondrial genes most commonly associated with mitochondrial disorders are listed. Mutations in these genes disrupt specific steps in the OXPHOS pathway, impairing ATP production and leading to energy deficits that particularly affect high-demand tissues such as the brain. Created with BioRender.com
